Caption: Overview of the Gaucher disease pathway.
Paper: RareLSD: a manually curated database of lysosomal enzymes associated with rare diseases. Sana Akhter, et al. Database (Oxford). 2019;2019:baz112. PMC6830269, F6
Pathway figure: Overview of the Gaucher disease pathway
